# L-threonylcarbamoyladenylate synthase
EC 2.7.7.87
Class: Transferases > Transferring phosphorus-containing groups > Nucleotidyltransferases
Systematic name: ATP:L-threonyl,HCO3- adenylyltransferase
Also called: yrdC (gene name); Sua5; ywlC (gene name); ATP:L-threonyl,bicarbonate adenylyltransferase

[Reaction]
- L-threonine + ATP + HCO3- = L-threonylcarbamoyladenylate + diphosphate + H2O

[Reactions in KEGG]
- L-Threonine + ATP + HCO3- + H+ <=> L-Threonylcarbamoyladenylate + Diphosphate + H2O (R10463)

[Substrates]
- L-threonine; ATP; HCO3-

[Products]
- L-threonylcarbamoyladenylate; diphosphate; H2O

[Comment]
- The enzyme is involved in the synthesis of N6-threonylcarbamoyladenosine37 in tRNAs, with the anticodon NNU, i.e. tRNAIle, tRNAThr, tRNAAsn, tRNALys, tRNASer and tRNAArg [6].

[Orthologs]
- L-threonylcarbamoyladenylate synthase (tsaC, rimN, K07566): human YRDC; budding yeast SUA5; Arabidopsis AT5G60590; E. coli tsaC

[History]
- EC 2.7.7.87 created 2013

[References]
- El Yacoubi B et al. The universal YrdC/Sua5 family is required for the formation of threonylcarbamoyladenosine in tRNA. Nucleic Acids Res 37:2894-909 (2009) PMID:19287007
- Harris KA et al. YrdC exhibits properties expected of a subunit for a tRNA threonylcarbamoyl transferase. RNA 17:1678-87 (2011) PMID:21775474
- Kuratani M et al. Crystal structure of Sulfolobus tokodaii Sua5 complexed with L-threonine and AMPPNP. Proteins 79:2065-75 (2011) PMID:21538543
- Lauhon CT. Mechanism of N6-threonylcarbamoyladenonsine (t(6)A) biosynthesis: isolation and characterization of the intermediate threonylcarbamoyl-AMP. Biochemistry 51:8950-63 (2012) PMID:23072323
- Deutsch C et al. Biosynthesis of threonylcarbamoyl adenosine (t6A), a universal tRNA nucleoside. J Biol Chem 287:13666-73 (2012) PMID:22378793
- Perrochia L et al. In vitro biosynthesis of a universal t6A tRNA modification in Archaea and Eukarya. Nucleic Acids Res 41:1953-64 (2013) PMID:23258706
- Wan LC et al. Reconstitution and characterization of eukaryotic N6-threonylcarbamoylation of tRNA using a minimal enzyme system. Nucleic Acids Res 41:6332-46 (2013) PMID:23620299
